Organism: Plasmodium falciparum 3D7
Source: Malaria Parasite Metabolic Pathways (MPMP)

Roles in the map and the genes that fill them:
- PF3D7_0624000: hexokinase
- PF3D7_1436000: glucose-6-phosphate isomerase
- PF3D7_1025100: glutamine--fructose-6-phosphate aminotransferase [isomerizing], putative
- PF3D7_1130000
- PF3D7_1343600: UDP-N-acetylglucosamine pyrophosphorylase, putative
- PF3D7_0801800: mannose-6-phosphate isomerase, putative
- PF3D7_1017400: phosphomannomutase
- PF3D7_1420900: mannose-1-phosphate guanyltransferase, putative
- PF3D7_0813800: GDP-mannose 4,6-dehydratase
- PF3D7_1014000: GDP-L-fucose synthase
- PF3D7_1012500: phosphoglucomutase, putative
- PF3D7_0517500: UTP--glucose-1-phosphate uridylyltransferase, putative
- PF3D7_1141600: dolichol-phosphate mannosyltransferase
- PF3D7_0618900: phosphatidylinositol N-acetylglucosaminyltransferase subunit GPI1
- PF3D7_1141400: phosphatidylinositol N-acetylglucosaminyltransferase subunit H, putative
- PF3D7_1032400: phosphatidylinositol N-acetylglucosaminyltransferase subunit A, putative
- PF3D7_0935300: phosphatidylinositol N-acetylglucosaminyltransferase subunit P, putative
- PF3D7_0624700: N-acetylglucosaminylphosphatidylinositol deacetylase, putative
- PF3D7_0911000: phosphatidylinositol N-acetylglucosaminyltransferase, putative
- PF3D7_0615300
- PF3D7_1210900: GPI mannosyltransferase I
- PF3D7_1247300: GPI mannosyltransferase 2, putative
- PF3D7_1341600
- PF3D7_0321200: UDP-N-acetylglucosamine--dolichyl-phosphate n-acetylglucosaminephosphotransferase, putative
- PF3D7_0806400: glycosyltransferase family 28 protein, putative
- PF3D7_0211600: udp-n-acetylglucosamine transferase subunit alg14, putative
- PF3D7_1116600: dolichyl-diphosphooligosaccharide--protein glycosyltransferase subunit STT3, putative
- PF3D7_0909200
- PF3D7_0806200: dpy-19-like c-mannosyltransferase

The pathway described above is: Enzymes involved in vthe metabolism of various sugar derivatives

Category: Biochemistry > Carbohydrates
